Automatic matches of the figure's words to Homo sapiens gene names (unchecked): BCAR1, CACNA1G-AS1, NEDD9, TYRP1, DET1, SUMO1, PPIG, CYP17A1, CYP19A1, CYP20A1, CYP21A2, CYP24A1, CYP39A1, TBXAS1, CYP46A1, CYP51A1, CYP1A1, CYP1A2, CYP1B1, CYP11A1, CYP11B1, CYP11B2, CYP2A13, CYP2A6, CYP2A7, CYP2B6, CYP2C18, CYP2C19, CYP2C8, CYP2C9, CYP2D6, CYP2D7, CYP2E1, CYP2F1, CYP2J2, CYP2R1, CYP2S1, CYP2U1, CYP2W1, CYP26A1, CYP26B1, CYP26C1, CYP27A1, CYP27B1, CYP27C1, CYP3A4, CYP3A43, CYP3A5, CYP3A7, CYP4A11, CYP4A22, CYP4B1, CYP4F11, CYP4F12, CYP4F2, CYP4F22, CYP4F3, CYP4F8, CYP4V2, CYP4X1, CYP4Z1, CYP7A1, CYP7B1, CYP8B1, PTGIS

Caption: Key DEG analysis in steroid alkaloid biosynthesis. (A) Expression profiles of DEGs in the steroidal alkaloid biosynthesis pathway. Red color denoted genes with high expression level, while blue color denoted genes with low expression level. The relative expression levels of DEGs were calculated using log2 ratio. (B) Heat map of correlation between FPKM values of DEGs and main steroidal alkaloids, the correlation was indicated by Pearson r value (*p<0.05; **p<0.01).
Paper: Transcriptomic and metabolic analyses reveal the potential mechanism of increasing steroidal alkaloids in Fritillaria hupehensis through intercropping with Magnolia officinalis . Yuanyuan Duan, et al. Front Plant Sci. 2022;13:997868. PMC9585282, F4
Pathway figure: Transcriptomic and metabolic analyses reveal the potential mechanism of increasing steroidal alkaloids in Fritillaria hupehensis through intercropping with Magnolia officinalis
